DHX37: pathway-derived functional interactions
Reactome functional interaction network. Organism: Homo sapiens.

- DHX37 is acted on by [activation, catalysis] EXOSC10, EXOSC5, MTREX, XRN2.
- DHX37 is acted on by [activation, same complex, shared input] FCF1, HEATR1, NOL11, NOL6, RPS14, RPS2, RPS6, RPS7, RPS9, RRP36, RRP7A, UTP15, UTP18, UTP4, WDR43, WDR75.
- DHX37 is acted on by [activation] BOP1, FTSJ3, NCL, NIP7, NOL12, RBM28, RPS11, RPS13, RPS15A, RPS16, RPS23, RPS24, RPS27, RPS27L, RPS28, RPS3A, RPS5, RPS8, RRP1.
- DHX37 is acted on by [catalysis] C1D, EXOSC1, EXOSC2, EXOSC3, EXOSC4, EXOSC6, EXOSC7, EXOSC8, EXOSC9, MPHOSPH6.
- DHX37 is functionally linked, without direction, to [same complex] BMS1, DCAF13, DDX47, DDX49, DDX52, EMG1, FBL, IMP3, IMP4, KRR1, MPHOSPH10, NOC4L, NOP14, NOP56, NOP58, PDCD11, PWP2, RCL1, RRP9, SNU13, TBL3, UTP11, UTP14A, UTP20, UTP25, UTP3, UTP6, WDR3, WDR36, WDR46.